Reaction: 5-hydroxy-L-kynurenine (MNXM166598) + 2-Oxo acid (MNXM730326) = 4-(2-Amino-5-hydroxyphenyl)-2,4-dioxobutanoate (MNXM37178) + Amino acid (MNXM735848)
Not balanced or not checked.

The same reaction in each source database:
- ModelSEED: 5-Hydroxykynurenine + 2-Oxo acid = 4-(2-Amino-5-hydroxyphenyl)-2,4-dioxobutanoate + Amino acid

Names: 5-Hydroxykynurenine:2-oxoglutarate aminotransferase; R04913
EC numbers: 2.6.1.-
Source identifiers: ModelSEED rxn11632
MetaNetX MNXR152402
